YHL042W (SGD:S000001034)
GO-CAM causal activity model. Organism: Saccharomyces cerevisiae S288C.

Annotated activities:
- YHL042W has no recorded molecular function [GO_REF:0000015]
- YHL042W has no recorded biological process [GO_REF:0000015]
Other statements:
- YHL042W (located in fungal-type vacuole) [PMID 26928762]